Automatic matches of the figure's words to Homo sapiens gene names (unchecked): SHH, IHH, DHH, MAPK14, MAPK3, MAPK8, MAPK11, MAPK13, MAPK12, MAPK1, MAPK9, MAPK10, JAK1, JAK2, JAK3, TYK2, STAT1, STAT5A, STAT6, STAT2, STAT3, STAT4, STAT5B, FOS, FOSB, FOSL2, JUN, JUNB, FOSL1, JUND, AQP4

Caption: Mechanisms of chondrocytes dysfunction in rheumatoid arthritis. Noncoding RNA and activation of necroptosis pathway, pyroptosis pathway, hedgehog signaling, mitogen-activated protein kinase (MAPK) pathway, Janus kinase/Signal transducer and activator of transcription protein (JAK/STAT) cascade, AP-1 pathway, c-Jun N-terminal kinase 2 (JNK-2) pathway, combined with enhanced aquaporin-4 (AQP4) expression and CCAAT/enhancer binding protein β (C/EBPβ) contribute to increased chondrocyte death, ECM degradation and inflammation.
Paper: Dual Role of Chondrocytes in Rheumatoid Arthritis: The Chicken and the Egg. Chia-Chun Tseng, et al. Int J Mol Sci. 2020 Feb;21(3):1071. PMC7038065, Figure 1
Pathway figure: Chondrocytes dysfunction in rheumatoid arthritis
